MNXR160879: Phospholipase A2 (16:1(9Z)/14:0) (phosphatidylcholine)

Reaction: 1-16:1(9Z)-2-lysophosphatidylcholine (MNXM1091650) + tetradecanoate (MNXM314) = Phosphatidylcholine(16:1(9Z)/14:0) (MNXM1093733) + H2O (WATER)
Not balanced or not checked.
Compounds:
- 1-16:1(9Z)-2-lysophosphatidylcholine (MNXM1091650; biggM:1agpc161)
- tetradecanoate (MNXM314; chebi:30807), C14H27O2, charge -1, SMILES CCCCCCCCCCCCCC(=O)[O-]
- Phosphatidylcholine(16:1(9Z)/14:0) (MNXM1093733; biggM:pc1619Z140)
- H2O (WATER; mnx:WATER), H2O, charge 0, SMILES [H]O[H]

The same reaction in each source database:
- BiGG PLA2PC_HDE_MYRS_c (Phospholipase A2 (16:1(9Z)/14:0) (phosphatidylcholine)): H+ + Tetradecanoate (n-C14:0) + 1-16:1(9Z)-2-lysophosphatidylcholine = H2O H2O + Phosphatidylcholine(16:1(9Z)/14:0)
